SF3B14: innate immunity interactions
Curated in InnateDB. Organism: Homo sapiens.

- APP physically associates with SF3B14 (physical association). protein array, PMID 21832049